Doxorubicin (part 3 of 15)
Rattus norvegicus, Comparative Toxicogenomics Database, MeSH D004317

- benzyloxycarbonyl-isoleucyl-glutamyl-threonyl-aspartic acid fluoromethyl ketone inhibits the reaction [Doxorubicin results in increased activity of CASP3 protein] (PMID 15799720)
- benzyloxycarbonyl-valyl-alanyl-aspartyl-fluoromethane inhibits the reaction [Doxorubicin results in increased activity of CASP3 protein] (PMID 25997894)
- beta-Naphthoflavone inhibits the reaction [Doxorubicin results in increased activity of CASP3 protein] (PMID 21947872)
- Carvedilol inhibits the reaction [Doxorubicin results in increased activity of CASP3 protein] (PMID 15380674)
- Carvedilol inhibits the reaction [Doxorubicin results in increased expression of CASP3 protein] (PMID 26036690)
- caryophyllene inhibits the reaction [Doxorubicin results in increased cleavage of CASP3 protein] (PMID 30836069)
- Chitosan analog inhibits the reaction [Doxorubicin results in increased expression of CASP3 protein] (PMID 30928397)
- chloroquine diphosphate promotes the reaction [Doxorubicin inhibits the reaction [Thioacetamide results in decreased expression of CASP3 mRNA]] (PMID 29133031)
- coenzyme Q10 inhibits the reaction [Doxorubicin results in increased expression of CASP3 protein] (PMID 27087047)
- corilagin inhibits the reaction [Doxorubicin results in increased expression of CASP3 protein] (PMID 34605098)
- Corticosterone inhibits the reaction [Doxorubicin results in increased activity of CASP3 protein] (PMID 15755911, 26915917)
- Cortisone inhibits the reaction [Doxorubicin results in increased activity of CASP3 protein] (PMID 15755911)
- crocin inhibits the reaction [Doxorubicin results in increased activity of CASP3 protein] (PMID 26807765)
- Curcumin inhibits the reaction [Doxorubicin results in increased activity of CASP3 protein] (PMID 29315967)
- Cyclosporine inhibits the reaction [Doxorubicin results in increased activity of CASP3 protein] (PMID 15799720)
- [cyclo(Trp-Asp-Pro-Val-Leu) binds to and results in decreased activity of EDNRA protein] affects the reaction [Doxorubicin results in increased activity of CASP3 protein] (PMID 14736733)
- Dantrolene inhibits the reaction [Doxorubicin results in increased activity of CASP3 protein] (PMID 17079870)
- dapagliflozin inhibits the reaction [Doxorubicin results in increased expression of CASP3 protein] (PMID 38997059)
- dapagliflozin inhibits the reaction [Doxorubicin results in increased expression of CASP3 protein modified form] (PMID 35438302)
- Dexamethasone inhibits the reaction [Doxorubicin results in increased activity of CASP3 protein] (PMID 15755911)
- Dexamethasone inhibits the reaction [Doxorubicin results in increased cleavage of and results in increased activity of CASP3 protein] (PMID 17635642)
- diallyl trisulfide inhibits the reaction [Doxorubicin results in increased expression of CASP3 protein modified form] (PMID 29087013)
- Dicumarol promotes the reaction [Doxorubicin results in increased activity of CASP3 protein] (PMID 21947872)
- [diphenyleneiodonium co-treated with mitoquinol co-treated with mitoquinone] inhibits the reaction [Doxorubicin results in increased activity of CASP3 protein] (PMID 15799720)
- Doxorubicin inhibits the reaction [9,10-Dimethyl-1,2-benzanthracene results in decreased expression of CASP3 protein] (PMID 39214269)
- Doxorubicin inhibits the reaction [Thioacetamide results in decreased expression of CASP3 mRNA] (PMID 29133031)
- Doxorubicin promotes the reaction [chloroquine diphosphate inhibits the reaction [Thioacetamide results in decreased expression of CASP3 mRNA]] (PMID 29133031)
- Doxorubicin promotes the reaction [MIRLET7F-2 mRNA results in increased cleavage of CASP3 protein] (PMID 31570982)
- Doxorubicin promotes the reaction [protoporphyrin IX results in increased activity of CASP3 protein] (PMID 18845130)
- Doxorubicin promotes the reaction [SFRP1 protein results in increased cleavage of CASP3 protein] (PMID 30377735)
- Doxorubicin results in increased activity of and results in increased cleavage of CASP3 protein (PMID 15623433, 19890356)
- Doxorubicin results in increased cleavage of and results in increased activity of CASP3 protein (PMID 16687611, 17635642, 17651020)
- Doxorubicin results in increased expression of and results in increased activity of CASP3 protein (PMID 15556633, 24593989)
- EDN1 protein inhibits the reaction [Doxorubicin results in increased activity of CASP3 protein] (PMID 14736733)
- Ellagic Acid inhibits the reaction [Doxorubicin results in increased expression of CASP3 protein] (PMID 28815802)
- Eugenol inhibits the reaction [Doxorubicin results in increased expression of CASP3 protein] (PMID 21656368)
- EVP 4593 inhibits the reaction [Doxorubicin results in increased expression of CASP3 protein modified form] (PMID 29087013)
- Febuxostat inhibits the reaction [Doxorubicin results in increased expression of CASP3 protein] (PMID 26036690)
- [Fenofibrate co-treated with Pioglitazone] inhibits the reaction [Doxorubicin results in increased expression of CASP3 protein] (PMID 36988379)
- Fenofibrate inhibits the reaction [Doxorubicin results in increased expression of CASP3 protein] (PMID 36988379)
- FNDC5 protein modified form inhibits the reaction [Doxorubicin results in increased cleavage of CASP3 protein] (PMID 37499777)
- FOXO1 protein affects the reaction [Doxorubicin results in increased cleavage of CASP3 protein] (PMID 32075913)
- geraniol inhibits the reaction [Doxorubicin results in increased cleavage of CASP3 protein] (PMID 34343525)
- [Glucose deficiency co-treated with Galactose co-treated with Pyruvic Acid] inhibits the reaction [Doxorubicin results in increased activity of CASP3 protein] (PMID 25997894)
- GPX1 protein inhibits the reaction [Doxorubicin results in increased activity of CASP3 protein] (PMID 15799720)
- GRK2 promotes the reaction [Doxorubicin results in increased activity of CASP3 protein] (PMID 39914624)
- Hemin inhibits the reaction [Doxorubicin results in increased activity of CASP3 protein] (PMID 18845130)
- Heparin promotes the reaction [Doxorubicin results in increased cleavage of CASP3 protein] (PMID 30377735)
- HMOX1 protein inhibits the reaction [Doxorubicin results in increased cleavage of CASP3 protein] (PMID 18845810)
- HSPD1 protein inhibits the reaction [Doxorubicin results in increased activity of CASP3 protein] (PMID 12967636)
- HSPE1 protein inhibits the reaction [Doxorubicin results in increased activity of CASP3 protein] (PMID 12967636)
- Hydrocortisone inhibits the reaction [Doxorubicin results in increased activity of CASP3 protein] (PMID 15755911)
- iodopravadoline inhibits the reaction [caryophyllene inhibits the reaction [Doxorubicin results in increased cleavage of CASP3 protein]] (PMID 30836069)
- kaempferol inhibits the reaction [Doxorubicin results in increased cleavage of CASP3 protein] (PMID 22155320)
- KLF5 protein affects the reaction [Doxorubicin affects the expression of CASP3 protein] (PMID 36805482)
- KLF5 protein affects the reaction [qiangxin affects the reaction [Doxorubicin affects the expression of CASP3 protein]] (PMID 36805482)
- Lithium Chloride inhibits the reaction [Doxorubicin results in increased cleavage of CASP3 protein] (PMID 30377735)
- Lithium Chloride inhibits the reaction [Heparin promotes the reaction [Doxorubicin results in increased cleavage of CASP3 protein]] (PMID 30377735)
- Luteolin inhibits the reaction [Doxorubicin results in increased expression of CASP3 protein] (PMID 33827303)
- Melatonin inhibits the reaction [Doxorubicin results in increased expression of CASP3 protein modified form] (PMID 29966675)
- Mercuric Chloride inhibits the reaction [S-nitro-N-acetylpenicillamine inhibits the reaction [Doxorubicin results in increased activity of and results in increased cleavage of CASP3 protein]] (PMID 15623433)
- Metformin inhibits the reaction [Doxorubicin results in increased expression of CASP3 protein] (PMID 26818447)
- Micafungin inhibits the reaction [Doxorubicin results in increased activity of CASP3 protein] (PMID 39089415)
- Mifepristone inhibits the reaction [Corticosterone inhibits the reaction [Doxorubicin results in increased activity of CASP3 protein]] (PMID 15755911, 26915917)
- Mifepristone inhibits the reaction [Progesterone inhibits the reaction [Doxorubicin results in increased activity of CASP3 protein]] (PMID 20726854, 26915917)
- MIR23A mRNA affects the reaction [Doxorubicin results in increased cleavage of CASP3 protein] (PMID 30831132)
- MIRLET7F-2 mRNA affects the reaction [Doxorubicin results in increased cleavage of CASP3 protein] (PMID 31570982)
- necrostatin-1 inhibits the reaction [Doxorubicin results in increased expression of CASP3 mRNA] (PMID 35137609)
- NFE2L2 protein promotes the reaction [FNDC5 protein modified form inhibits the reaction [Doxorubicin results in increased cleavage of CASP3 protein]] (PMID 37499777)
- NOL3 protein inhibits the reaction [Doxorubicin results in increased activity of CASP3 protein] (PMID 19139834)
- NRG1 protein inhibits the reaction [Doxorubicin results in increased activity of CASP3 protein] (PMID 19801490)
- OTUD7B protein inhibits the reaction [Doxorubicin results in increased activity of CASP3 protein] (PMID 36639017)
- Phosphocreatine inhibits the reaction [Doxorubicin results in increased cleavage of CASP3 protein] (PMID 34358621, 37597758, 39043266)
- pifithrin inhibits the reaction [Doxorubicin results in increased activity of CASP3 protein] (PMID 18775851)
- pifithrin inhibits the reaction [Doxorubicin results in increased cleavage of and results in increased activity of CASP3 protein] (PMID 16687611)
- Pioglitazone inhibits the reaction [Doxorubicin results in increased expression of CASP3 protein] (PMID 36988379)
- plumbagin inhibits the reaction [Doxorubicin results in increased expression of CASP3 protein] (PMID 32691977)
- PPARA protein affects the reaction [PTGS1 protein inhibits the reaction [Doxorubicin results in increased cleavage of CASP3 protein]] (PMID 17671096)
- PPARA protein inhibits the reaction [Doxorubicin results in increased expression of CASP3 protein] (PMID 17671096)
- Progesterone inhibits the reaction [Dicumarol promotes the reaction [Doxorubicin results in increased activity of CASP3 protein]] (PMID 21947872)
- Progesterone inhibits the reaction [Doxorubicin results in increased activity of CASP3 protein] (PMID 20726854, 21947872, 26915917)
- Propofol inhibits the reaction [Doxorubicin results in increased activity of CASP3 protein] (PMID 22015447)
- Propolis inhibits the reaction [Doxorubicin results in increased expression of and results in increased activity of CASP3 protein] (PMID 24593989)
- PTGS1 protein inhibits the reaction [Doxorubicin results in increased cleavage of CASP3 protein] (PMID 17671096)
- puag-haad inhibits the reaction [Doxorubicin results in increased expression of CASP3 protein] (PMID 38997059)
- pyrazolanthrone inhibits the reaction [Doxorubicin results in increased expression of CASP3 protein] (PMID 30928397)
- qiangxin affects the reaction [Doxorubicin affects the expression of CASP3 protein] (PMID 36805482)
- Quercetin inhibits the reaction [Doxorubicin results in decreased expression of CASP3 mRNA] (PMID 32810592)
- Quercetin inhibits the reaction [Doxorubicin results in increased activity of CASP3 protein] (PMID 30636491)
- Quercetin inhibits the reaction [Doxorubicin results in increased expression of CASP3 protein] (PMID 25411067)
- Quercetin inhibits the reaction [Doxorubicin results in increased expression of CASP3 protein modified form] (PMID 24902966)
- RAB10 protein inhibits the reaction [Doxorubicin results in increased cleavage of CASP3 protein] (PMID 36309171)
- Resveratrol inhibits the reaction [Doxorubicin results in increased expression of CASP3] (PMID 24939721)
- rhodioloside inhibits the reaction [Doxorubicin results in increased cleavage of CASP3 protein] (PMID 24072175)
- Rosmarinic Acid inhibits the reaction [Doxorubicin results in increased expression of CASP3 protein] (PMID 28815802)
- Ryanodine inhibits the reaction [Doxorubicin results in increased activity of CASP3 protein] (PMID 17079870)
- sacubitril and valsartan sodium hydrate drug combination inhibits the reaction [Doxorubicin results in increased expression of CASP3 protein alternative form] (PMID 35152301)
- salvianolic acid B inhibits the reaction [Doxorubicin results in increased cleavage of CASP3 protein] (PMID 28495616)
- SB 203580 inhibits the reaction [Doxorubicin results in increased expression of CASP3 protein] (PMID 30928397)
- SFRP1 protein promotes the reaction [Doxorubicin results in increased cleavage of CASP3 protein] (PMID 30377735)
- SHC1 protein promotes the reaction [Doxorubicin results in increased activity of CASP3 protein] (PMID 26318906)
- Silymarin inhibits the reaction [Doxorubicin results in increased expression of CASP3 protein] (PMID 26335259)
- SIRT6 protein inhibits the reaction [Doxorubicin results in increased cleavage of CASP3 protein] (PMID 34713381)
- Sitagliptin Phosphate inhibits the reaction [Doxorubicin results in increased expression of CASP3 protein] (PMID 26818447)
- S-nitro-N-acetylpenicillamine inhibits the reaction [Doxorubicin results in increased activity of and results in increased cleavage of CASP3 protein] (PMID 15623433)
- SOD2 protein inhibits the reaction [Doxorubicin results in increased activity of CASP3 protein] (PMID 15799720)
- tannic acid inhibits the reaction [Doxorubicin results in increased expression of CASP3 mRNA] (PMID 35987278)
- [Taurine binds to Zinc] inhibits the reaction [Doxorubicin results in increased expression of CASP3 protein] (PMID 26335259)
- [Taurine co-treated with Zinc Acetate] inhibits the reaction [Doxorubicin results in increased expression of CASP3 protein] (PMID 26335259)
- Taurine inhibits the reaction [Doxorubicin results in increased expression of CASP3 protein] (PMID 26335259)
- Thioctic Acid inhibits the reaction [Doxorubicin results in increased activity of CASP3 protein] (PMID 17079870)
- THPO protein inhibits the reaction [Doxorubicin results in increased activity of CASP3 protein] (PMID 16651473)
- thymoquinone inhibits the reaction [Doxorubicin results in increased expression of CASP3 protein] (PMID 32394736)
- TNF protein promotes the reaction [Doxorubicin results in increased cleavage of and results in increased activity of CASP3 protein] (PMID 17651020)
- Tretinoin inhibits the reaction [Doxorubicin results in increased activity of CASP3 protein] (PMID 26915917)
- U 0126 inhibits the reaction [Doxorubicin results in increased activity of CASP3 protein] (PMID 18775851)
- vinpocetine inhibits the reaction [Doxorubicin results in increased cleavage of CASP3 protein] (PMID 36270296)
- Vitamin E inhibits the reaction [Doxorubicin results in decreased expression of CASP3 mRNA] (PMID 32810592)
- Vitamin E inhibits the reaction [Doxorubicin results in increased expression of CASP3 protein] (PMID 38997059)
- XPO1 protein inhibits the reaction [Doxorubicin results in increased cleavage of CASP3 protein] (PMID 31570982)
- YWHAG protein promotes the reaction [Quercetin inhibits the reaction [Doxorubicin results in increased activity of CASP3 protein]] (PMID 30636491)
- 2-(4-morpholinyl)-8-phenyl-4H-1-benzopyran-4-one inhibits the reaction [NRG1 protein inhibits the reaction [Doxorubicin results in increased activity of CASP5 protein]] (PMID 19801490)
- NRG1 protein inhibits the reaction [Doxorubicin results in increased activity of CASP5 protein] (PMID 19801490)
- 2-(4-morpholinyl)-8-phenyl-4H-1-benzopyran-4-one inhibits the reaction [NRG1 protein inhibits the reaction [Doxorubicin results in increased activity of CASP6 protein]] (PMID 19801490)
- NRG1 protein inhibits the reaction [Doxorubicin results in increased activity of CASP6 protein] (PMID 19801490)
- 1,2-bis(2-aminophenoxy)ethane N,N,N',N'-tetraacetic acid acetoxymethyl ester inhibits the reaction [Doxorubicin results in increased activity of CASP8 protein] (PMID 15799720)
- benzyloxycarbonyl-isoleucyl-glutamyl-threonyl-aspartic acid fluoromethyl ketone inhibits the reaction [Doxorubicin results in increased activity of CASP8 protein] (PMID 15799720)
- chloroquine diphosphate promotes the reaction [Doxorubicin inhibits the reaction [Thioacetamide results in decreased expression of CASP8 mRNA]] (PMID 29133031)
- coenzyme Q10 inhibits the reaction [Doxorubicin results in increased expression of CASP8 protein] (PMID 27087047)
- Cyclosporine inhibits the reaction [Doxorubicin results in increased activity of CASP8 protein] (PMID 15799720)
- [diphenyleneiodonium co-treated with mitoquinol co-treated with mitoquinone] inhibits the reaction [Doxorubicin results in increased activity of CASP8 protein] (PMID 15799720)
- Doxorubicin inhibits the reaction [Thioacetamide results in decreased expression of CASP8 mRNA] (PMID 29133031)
- Doxorubicin promotes the reaction [chloroquine diphosphate inhibits the reaction [Thioacetamide results in decreased expression of CASP8 mRNA]] (PMID 29133031)
- Doxorubicin results in increased cleavage of and results in increased activity of CASP8 protein (PMID 17651020)
- GPX1 protein inhibits the reaction [Doxorubicin results in increased activity of CASP8 protein] (PMID 15799720)
- pifithrin inhibits the reaction [Doxorubicin results in increased activity of CASP8 protein] (PMID 16687611)
- SIRT6 protein inhibits the reaction [Doxorubicin results in increased cleavage of CASP8 protein] (PMID 34713381)
- SOD2 protein inhibits the reaction [Doxorubicin results in increased activity of CASP8 protein] (PMID 15799720)
- TNF protein promotes the reaction [Doxorubicin results in increased cleavage of and results in increased activity of CASP8 protein] (PMID 17651020)
- 2-(4-morpholinyl)-8-phenyl-4H-1-benzopyran-4-one inhibits the reaction [NRG1 protein inhibits the reaction [Doxorubicin results in increased activity of CASP9 protein]] (PMID 19801490)
- 7-monohydroxyethylrutoside inhibits the reaction [Doxorubicin results in increased cleavage of and results in increased activity of CASP9 protein] (PMID 17285121)
- anethole inhibits the reaction [Doxorubicin results in increased cleavage of CASP9 protein] (PMID 39029857)
- benzyloxycarbonyl-valyl-alanyl-aspartyl-fluoromethane inhibits the reaction [Doxorubicin results in increased activity of CASP9 protein] (PMID 25997894)
- Chitosan analog inhibits the reaction [Doxorubicin results in increased expression of CASP9 protein] (PMID 30928397)
- chloroquine diphosphate promotes the reaction [Doxorubicin inhibits the reaction [Thioacetamide results in decreased expression of CASP9 mRNA]] (PMID 29133031)
- coenzyme Q10 inhibits the reaction [Doxorubicin results in increased expression of CASP9 protein] (PMID 27087047)
- Doxorubicin inhibits the reaction [Thioacetamide results in decreased expression of CASP9 mRNA] (PMID 29133031)
- Doxorubicin promotes the reaction [chloroquine diphosphate inhibits the reaction [Thioacetamide results in decreased expression of CASP9 mRNA]] (PMID 29133031)
- Doxorubicin promotes the reaction [MIRLET7F-2 mRNA results in increased cleavage of CASP9 protein] (PMID 31570982)
- Doxorubicin results in decreased expression of and results in increased cleavage of CASP9 protein (PMID 35093381)
- Doxorubicin results in increased cleavage of and results in increased activity of CASP9 protein (PMID 16687611, 17285121, 17635642)
- geraniol inhibits the reaction [Doxorubicin results in increased cleavage of CASP9 protein] (PMID 34343525)
- [Glucose deficiency co-treated with Galactose co-treated with Pyruvic Acid] inhibits the reaction [Doxorubicin results in increased activity of CASP9 protein] (PMID 25997894)
- hispidin inhibits the reaction [Doxorubicin results in increased activity of CASP9 protein] (PMID 26318906)
- Luteolin inhibits the reaction [Doxorubicin results in increased expression of CASP9 protein] (PMID 33827303)
- Melatonin inhibits the reaction [Doxorubicin results in decreased expression of and results in increased cleavage of CASP9 protein] (PMID 35093381)
- MIRLET7F-2 mRNA affects the reaction [Doxorubicin results in increased cleavage of CASP9 protein] (PMID 31570982)
- NOL3 protein inhibits the reaction [Doxorubicin results in increased activity of CASP9 protein] (PMID 19139834)
- NRG1 protein inhibits the reaction [Doxorubicin results in increased activity of CASP9 protein] (PMID 19801490)
- pifithrin inhibits the reaction [Doxorubicin results in increased activity of CASP9 protein] (PMID 16357363)
- pifithrin inhibits the reaction [Doxorubicin results in increased cleavage of and results in increased activity of CASP9 protein] (PMID 16687611)
- pifithrin inhibits the reaction [Doxorubicin results in increased cleavage of CASP9 protein] (PMID 18775851)
- tannic acid inhibits the reaction [Doxorubicin results in increased expression of CASP9 mRNA] (PMID 35987278)
- U 0126 inhibits the reaction [Doxorubicin results in increased cleavage of CASP9 protein] (PMID 18775851)
- Verteporfin inhibits the reaction [Melatonin inhibits the reaction [Doxorubicin results in decreased expression of and results in increased cleavage of CASP9 protein]] (PMID 35093381)
- XPO1 protein inhibits the reaction [Doxorubicin results in increased cleavage of CASP9 protein] (PMID 31570982)
- YAP1 protein affects the reaction [Melatonin inhibits the reaction [Doxorubicin results in decreased expression of and results in increased cleavage of CASP9 protein]] (PMID 35093381)
- anethole inhibits the reaction [Doxorubicin results in decreased activity of CAT protein] (PMID 39029857)
- Betaine inhibits the reaction [Doxorubicin results in decreased activity of CAT protein] (PMID 37840533, 38651543)
- caffeic acid phenethyl ester inhibits the reaction [Doxorubicin results in decreased activity of CAT protein] (PMID 15369732)
- caffeic acid phenethyl ester promotes the reaction [Doxorubicin results in increased activity of CAT protein] (PMID 14745846)
- Carnitine inhibits the reaction [Doxorubicin results in decreased activity of CAT protein] (PMID 16889571)
- caryophyllene inhibits the reaction [Doxorubicin results in decreased activity of CAT protein] (PMID 30836069)
- Catechin inhibits the reaction [Doxorubicin results in decreased activity of CAT protein] (PMID 34427160)
- Chitosan analog inhibits the reaction [Doxorubicin results in decreased activity of CAT protein] (PMID 30928397)
- corilagin inhibits the reaction [Doxorubicin results in decreased activity of CAT protein] (PMID 34605098)
- Curcumin inhibits the reaction [Doxorubicin results in decreased activity of CAT protein] (PMID 29315967)
- Doxorubicin affects the expression of and affects the activity of CAT protein (PMID 20666448)
- Doxorubicin results in decreased expression of and results in decreased activity of CAT protein (PMID 37499777)
- epigallocatechin gallate affects the reaction [Doxorubicin affects the expression of and affects the activity of CAT protein] (PMID 20666448)
- esculetin inhibits the reaction [Doxorubicin results in decreased expression of CAT mRNA] (PMID 38567888)
- FNDC5 protein modified form inhibits the reaction [Doxorubicin results in decreased expression of and results in decreased activity of CAT protein] (PMID 37499777)
- FNDC5 protein modified form inhibits the reaction [Doxorubicin results in decreased expression of CAT mRNA] (PMID 37499777)
- Grape Seed Proanthocyanidins inhibits the reaction [Doxorubicin results in decreased expression of CAT protein] (PMID 19767888)
- GRK2 promotes the reaction [Doxorubicin results in decreased expression of CAT protein] (PMID 39914624)
- iodopravadoline inhibits the reaction [caryophyllene inhibits the reaction [Doxorubicin results in decreased activity of CAT protein]] (PMID 30836069)
- kaempferol inhibits the reaction [Doxorubicin results in decreased activity of CAT protein] (PMID 22155320)
- Luteolin inhibits the reaction [Doxorubicin results in decreased activity of CAT protein] (PMID 33827303)
- Lycopene affects the reaction [Doxorubicin affects the activity of CAT protein] (PMID 16325981)
- Melatonin inhibits the reaction [Doxorubicin results in increased activity of CAT protein] (PMID 20556922)
- Metformin inhibits the reaction [Doxorubicin results in decreased expression of CAT mRNA] (PMID 22666520)
- morin inhibits the reaction [Doxorubicin results in decreased activity of CAT protein] (PMID 31100273)
- NFE2L2 protein promotes the reaction [FNDC5 protein modified form inhibits the reaction [Doxorubicin results in decreased expression of CAT mRNA]] (PMID 37499777)
- Nicorandil inhibits the reaction [Doxorubicin results in decreased expression of CAT protein] (PMID 31376360)
- pimagedine inhibits the reaction [Doxorubicin results in decreased expression of CAT protein] (PMID 22287321)
- Plant Extracts inhibits the reaction [Doxorubicin results in decreased activity of CAT protein] (PMID 18807757, 20146931)
- Plant Preparations inhibits the reaction [Doxorubicin results in decreased expression of CAT protein] (PMID 19767888)
- plumbagin inhibits the reaction [Doxorubicin results in decreased expression of CAT protein] (PMID 32691977)
- Poly(ADP-ribose) Polymerase Inhibitors inhibits the reaction [Doxorubicin results in decreased activity of CAT protein] (PMID 29913208)
- Proanthocyanidins inhibits the reaction [Doxorubicin results in decreased activity of CAT protein] (PMID 33484087)
- Quercetin inhibits the reaction [Doxorubicin results in decreased activity of CAT protein] (PMID 25411067, 30636491)
- sesamin inhibits the reaction [Doxorubicin results in decreased activity of CAT protein] (PMID 26825964)
- SIRT6 protein inhibits the reaction [Doxorubicin results in decreased expression of CAT mRNA] (PMID 34713381)
- SIRT6 protein inhibits the reaction [Doxorubicin results in decreased expression of CAT protein] (PMID 34713381)
- tannic acid inhibits the reaction [Doxorubicin results in decreased activity of CAT protein] (PMID 35987278)
- thymoquinone inhibits the reaction [Doxorubicin results in decreased activity of CAT protein] (PMID 10755708)
- Trimetazidine inhibits the reaction [Doxorubicin results in decreased expression of CAT protein] (PMID 33704910)
- Fungal Polysaccharides inhibits the reaction [Doxorubicin results in increased expression of CCL12 mRNA] (PMID 27181935)
- Acetylcysteine affects the reaction [Doxorubicin results in increased expression of CCL2 mRNA] (PMID 11124598)
- Fungal Polysaccharides inhibits the reaction [Doxorubicin results in increased expression of CCL2 mRNA] (PMID 27181935)
- plumbagin inhibits the reaction [Doxorubicin results in increased expression of CCL2 protein] (PMID 32691977)
- Razoxane inhibits the reaction [Doxorubicin results in increased expression of CCL2 mRNA] (PMID 19915844)
- Razoxane inhibits the reaction [Doxorubicin results in increased expression of CCL20 mRNA] (PMID 19915844)
- Fungal Polysaccharides inhibits the reaction [Doxorubicin results in increased expression of CCL3 mRNA] (PMID 27181935)
- Fungal Polysaccharides inhibits the reaction [Doxorubicin results in increased expression of CCL4 mRNA] (PMID 27181935)
- Doxorubicin inhibits the reaction [Fungal Polysaccharides results in increased expression of CCL6 mRNA] (PMID 27181935)
- coenzyme Q10 inhibits the reaction [Doxorubicin results in increased expression of CCN2 protein] (PMID 27087047)
- Doxorubicin results in increased expression of and results in increased secretion of CCN2 protein (PMID 19558898)
- Glycyrrhizic Acid inhibits the reaction [Doxorubicin results in increased expression of and results in increased secretion of CCN2 protein] (PMID 19558898)
- Glycyrrhizic Acid inhibits the reaction [Doxorubicin results in increased expression of CCN2 mRNA] (PMID 19558898)
- Glycyrrhizic Acid inhibits the reaction [Doxorubicin results in increased expression of CCN2 protein] (PMID 19558898)
- paeonol inhibits the reaction [Doxorubicin results in increased expression of CCN2 mRNA] (PMID 31307187)
- Doxorubicin inhibits the reaction [9,10-Dimethyl-1,2-benzanthracene results in increased expression of CCND1 protein] (PMID 39214269)
- Doxorubicin promotes the reaction [1,2-Dihydroxybenzene-3,5-Disulfonic Acid Disodium Salt inhibits the reaction [9,10-Dimethyl-1,2-benzanthracene results in increased expression of CCND1 protein]] (PMID 39214269)
- Doxorubicin promotes the reaction [TAF1 protein results in increased expression of CCNE1 protein] (PMID 15124910)
- Fungal Polysaccharides inhibits the reaction [Doxorubicin results in increased expression of CCR1 mRNA] (PMID 27181935)
- [Doxorubicin co-treated with Fungal Polysaccharides] results in decreased expression of CCR2 mRNA (PMID 27181935)
- Doxorubicin inhibits the reaction [Fungal Polysaccharides results in decreased expression of CCR3 mRNA] (PMID 27181935)
- Fungal Polysaccharides inhibits the reaction [Doxorubicin results in decreased expression of CCR3 mRNA] (PMID 27181935)
- Razoxane inhibits the reaction [Doxorubicin results in increased expression of CD14 mRNA] (PMID 19915844)
- Lisinopril inhibits the reaction [Doxorubicin results in increased expression of CD2AP protein] (PMID 16636307)
- Prednisone affects the reaction [Doxorubicin results in increased expression of CD2AP mRNA] (PMID 16636307)
- Prednisone inhibits the reaction [Doxorubicin results in increased expression of CD2AP protein] (PMID 16636307)
- Tretinoin affects the reaction [Doxorubicin results in increased expression of CD2AP mRNA] (PMID 16636307)
